Subunit: FAM20C
Organism: Homo sapiens

Complexes listed under this subunit:
FAM20C x2, FAM20A x2 [PDB; PDB:5yh3]